SynGO synapse annotation of Sv2a
Organism: Rattus norvegicus
Type: Gene Ontology causal activity model
Rationale: Figure 5: SV2A is enriched in the synaptic vesicle fraction 24/10/2017 Pim - Authors note; "Proteins with an iTRAQ ratio of more than 2.5 are considered to be significantly enriched in the docked synaptic vesicle fraction." The ratio for this protein is 1. - Based on the known transmembrane topology of the protein, the "integral component of ... membrane" term was chosen. 19/01/2021 Dnyanada: PMID: 31959215 added to this annotation uses immunoEM data to demonstrate localisation of SV2 to synaptic vesicles. The anti-SV2 antibody used in the study is not isoform-specific and was added to the additional literature field for all SV2 CC annotations.. Experimental description: Result section, First sentence: To isolate docking complexes from RAT brain, we first prepared synaptosomes and subjected them to limited proteolysis to dissociate pre- and postsynaptic membranes

Annotated activities:
1. activity of Sv2a [cell fractionation, mass spectrometry: PMID 23622064]
   occurs in: synaptic vesicle membrane (part of cerebral hemisphere) [PMID 23622064]

Gene products: Sv2a